mesoxalonitrile
Homo sapiens, Comparative Toxicogenomics Database, MeSH C100076

Interactions in context:
- BCL2 protein results in decreased susceptibility to mesoxalonitrile (PMID 12730627)
- PK 11195 inhibits the reaction [BCL2 protein results in decreased susceptibility to mesoxalonitrile] (PMID 12730627)
